# glutathione reductase (Soluble pyridine nucleotide transhydrogenase, sthA, UniProt A6V3A6)

Organism: Pseudomonas paraeruginosa PA7
EC: 1.6.1.1
Copies in the complex: 2

## Reactions catalysed
Oxidized glutathione + Hydrogen Ion + NADPH => NADP + 2 Glutathione

## Function
Conversion of NADPH, generated by peripheral catabolic pathways, to NADH, which can enter the respiratory chain for energy generation.